ModelSEED biochemistry: EC 2.7.4 (part 2 of 2)

190 reactions.

rxn28044 | Nucleoside-diphosphate kinase | ATP + UDP <=> ADP + UTP | EC 2.7.4.6; dG'0 -0.0 +/- 0.1 kcal/mol (openTECR); KEGG R00156; MetaCyc NUCLEOSIDE-DIP-KIN-RXN, UDPKIN-RXN; BiGG NDPK2, YNK1_1; Rhea 25098, 25099, 25100, 25101; also called ATP:UDP phosphotransferase; NDK; Nucleoside 5'-diphosphate phosphotransferase; Nucleoside diphosphokinase; obsolete duplicate of rxn00117, rxn20461, rxn28042, rxn33550
rxn31847 | dADP phosphotransferase | ATP + dADP <=> ADP + dATP | EC 2.7.4.6; dG'0 1.5 +/- 0.5 kcal/mol (eQuilibrator); KEGG R01137; MetaCyc DADPKIN-RXN; BiGG NDPK8, YNK1_7; Rhea 27674, 27675, 27676, 27677; also called ATP:dADP phosphotransferase; dadp kinase; nucleoside-diphosphate kinase (ATP:dADP); nucleoside-diphosphatekinase-ATP-dADP; obsolete duplicate of rxn00839, rxn19384, rxn27777, rxn27778
rxn32308 | dCDP phosphotransferase | ATP + dCDP <=> ADP + dCTP | EC 2.7.4.6; dG'0 -0.3 +/- 1.5 kcal/mol (dGPredictor); KEGG R02326; MetaCyc DCDPKIN-RXN; BiGG NDPK7, YNK1_5; Rhea 27678, 27679, 27680, 27681; also called ATP:dCDP phosphotransferase; dcdp kinase; nucleoside-diphosphate kinase (ATP:dCDP); nucleoside-diphosphatekinase-ATP-dCDP; obsolete duplicate of rxn01673, rxn19449, rxn27780, rxn27781
rxn32898 | dTDP phosphotransferase | ATP + dTDP <=> ADP + TTP | EC 2.7.4.6; dG'0 -0.3 +/- 1.5 kcal/mol (dGPredictor); KEGG R02093; MetaCyc DTDPKIN-RXN; BiGG NDPK4, YNK1_6; Rhea 27682, 27683, 27684, 27685; also called ATP:dTDP phosphotransferase; dtdp kinase; nucleoside-diphosphate kinase (ATP:dTDP); nucleoside-diphosphatekinase-ATP-dTDP; obsolete duplicate of rxn01512, rxn19643, rxn27839, rxn27840
rxn32981 | ATP:CDP phosphotransferase | ATP + CDP <=> ADP + CTP | EC 2.7.4.6; dG'0 -0.3 +/- 1.5 kcal/mol (dGPredictor); KEGG R00570; MetaCyc CDPKIN-RXN, NUCLEOSIDE-DIP-KIN-RXN; BiGG NDPK3, YNK1_2; Rhea 25237, 25238, 25239, 25240; also called cdp kinase; nucleoside-diphosphate kinase (ATP:CDP); nucleoside-diphosphatekinase-ATP-CDP; obsolete duplicate of rxn00409, rxn19276, rxn27747, rxn27748
rxn33024 | GDP phosphotransferase | ATP + GDP <=> ADP + GTP | EC 2.7.4.6; dG'0 -0.0 +/- 0.0 kcal/mol (openTECR); KEGG R00330; MetaCyc GDPKIN-RXN, NUCLEOSIDE-DIP-KIN-RXN; BiGG NDPK1, YNK1_8; Rhea 27686, 27687, 27688, 27689; also called ATP:GDP phosphotransferase; gdp kinase; nucleoside-diphosphate kinase (ATP:GDP); nucleoside-diphosphatekinase-ATP-GDP; obsolete duplicate of rxn00237, rxn19769, rxn27873, rxn27874
rxn33340 | dUDP phosphotransferase | ATP + dUDP <=> ADP + dUTP | EC 2.7.4.6; dG'0 -0.3 +/- 1.5 kcal/mol (dGPredictor); KEGG R02331; MetaCyc DUDPKIN-RXN; BiGG NDPK6, YNK1_4; Rhea 28582, 28583, 28584, 28585; also called ATP:dUDP phosphotransferase; dudp kinase; nucleoside-diphosphate kinase (ATP:dUDP); nucleoside-diphosphatekinase-ATP-dUDP; obsolete duplicate of rxn01678, rxn19645, rxn27842, rxn27843
rxn33383 | dGDP phosphotransferase | ATP + dGDP <=> ADP + dGTP | EC 2.7.4.6; dG'0 -0.3 +/- 1.5 kcal/mol (dGPredictor); KEGG R01857; MetaCyc DGDPKIN-RXN; BiGG NDPK5, YNK1_3; Rhea 27690, 27691, 27692, 27693; also called ATP:dGDP phosphotransferase; dgdp kinase; nucleoside-diphosphate kinase (ATP:dGDP); nucleoside-diphosphatekinase-ATP-dGDP; obsolete duplicate of rxn01353, rxn19465, rxn27786, rxn27787
rxn33550 | ATP:UDP phosphotransferase | ATP + UDP <=> ADP + UTP | EC 2.7.4.6; dG'0 -0.0 +/- 0.1 kcal/mol (openTECR); KEGG R00156; MetaCyc NUCLEOSIDE-DIP-KIN-RXN, UDPKIN-RXN; BiGG NDPK2, YNK1_1; Rhea 25098, 25099, 25100, 25101; also called NDK; Nucleoside 5'-diphosphate phosphotransferase; Nucleoside diphosphokinase; Nucleoside-diphosphate kinase; obsolete duplicate of rxn00117, rxn20461, rxn28042, rxn28044
rxn33570 | ATP:IDP phosphotransferase | ATP + IDP <=> ADP + ITP | EC 2.7.4.6; dG'0 -0.0 +/- 0.0 kcal/mol (openTECR); KEGG R00722; MetaCyc RXN-14120; BiGG NDPK9, YNK1_9; Rhea 30347, 30348, 30349, 30350; also called nucleoside-diphophate kinase (ATP:IDP); nucleoside-diphosphate kinase (ATP:IDP); obsolete duplicate of rxn00515, rxn33573
rxn33573 | ATP:IDP phosphotransferase | ATP + IDP <=> ADP + ITP | EC 2.7.4.6; dG'0 -0.0 +/- 0.0 kcal/mol (openTECR); KEGG R00722; MetaCyc RXN-14120; BiGG NDPK9, YNK1_9; Rhea 30347, 30348, 30349, 30350; also called nucleoside-diphophate kinase (ATP:IDP); nucleoside-diphosphate kinase (ATP:IDP); obsolete duplicate of rxn00515, rxn33570
rxn34032 | Nucleoside Diphosphate Kinase | ATP + Uracil Diphosphate <=> ADP + Uracil Triphosphate | EC 2.7.4.6; not balanced as written (CPDFORMERROR)
rxn34033 | Nucleoside Diphosphate Kinase | ATP + Uracil Diphosphate <=> ADP + Uracil Triphosphate | EC 2.7.4.6; not balanced as written (CPDFORMERROR); obsolete duplicate of rxn34032, rxn34034
rxn34034 | Nucleoside Diphosphate Kinase | ATP + Uracil Diphosphate <=> ADP + Uracil Triphosphate | EC 2.7.4.6; not balanced as written (CPDFORMERROR); obsolete duplicate of rxn34032, rxn34033
rxn34036 | Nucleoside Diphosphate Kinase | ATP + Mitocondrial Cytidine Diphosphate <=> ADP + CTP | EC 2.7.4.6; not balanced as written (CPDFORMERROR)
rxn34038 | dCDP Kinase | ATP + Deoxy-CDP <=> ADP + dCTP | EC 2.7.4.6; not balanced as written (CPDFORMERROR)
rxn34039 | dCDP Kinase | ATP + Deoxy-CDP <=> ADP + dCTP | EC 2.7.4.6; not balanced as written (CPDFORMERROR); obsolete duplicate of rxn34038, rxn34040
rxn34040 | dCDP Kinase | ATP + Deoxy-CDP <=> ADP + dCTP | EC 2.7.4.6; not balanced as written (CPDFORMERROR); obsolete duplicate of rxn34038, rxn34039
rxn34044 | dTDP Kinase | ATP + dTDP <=> ADP + Deoxy-TTP | EC 2.7.4.6; not balanced as written (CPDFORMERROR)
rxn34045 | dTDP Kinase | ATP + dTDP <=> ADP + Deoxy-TTP | EC 2.7.4.6; not balanced as written (CPDFORMERROR); obsolete duplicate of rxn34044, rxn34046
rxn34046 | dTDP Kinase | ATP + dTDP <=> ADP + Deoxy-TTP | EC 2.7.4.6; not balanced as written (CPDFORMERROR); obsolete duplicate of rxn34044, rxn34045
rxn34048 | dUDP Kinase | ATP + Deoxy-UDP <=> ADP + dUTP | EC 2.7.4.6; not balanced as written (CPDFORMERROR)
rxn34049 | dUDP Kinase | ATP + Deoxy-UDP <=> ADP + dUTP | EC 2.7.4.6; not balanced as written (CPDFORMERROR); obsolete duplicate of rxn34048, rxn34050
rxn34050 | dUDP Kinase | ATP + Deoxy-UDP <=> ADP + dUTP | EC 2.7.4.6; not balanced as written (CPDFORMERROR); obsolete duplicate of rxn34048, rxn34049
rxn34061 | dADP Kinase | ATP + Dexoxy-ADP <=> ADP + dATP | EC 2.7.4.6; not balanced as written (CPDFORMERROR)
rxn34062 | dADP Kinase | ATP + Deoxy-ADP <=> ADP + dATP | EC 2.7.4.6; not balanced as written (CPDFORMERROR)
rxn34063 | dADP Kinase | ATP + Deoxy-ADP <=> ADP + dATP | EC 2.7.4.6; not balanced as written (CPDFORMERROR); obsolete duplicate of rxn34062
rxn34066 | dGDP Kinase | ATP + Deoxy-GDP <=> ADP + dGTP | EC 2.7.4.6; not balanced as written (CPDFORMERROR)
rxn34067 | dGDP Kinase | ATP + Deoxy-GDP <=> ADP + dGTP | EC 2.7.4.6; not balanced as written (CPDFORMERROR); obsolete duplicate of rxn34066, rxn34068
rxn34068 | dGDP Kinase | ATP + Deoxy-GDP <=> ADP + dGTP | EC 2.7.4.6; not balanced as written (CPDFORMERROR); obsolete duplicate of rxn34066, rxn34067
rxn03108 | ATP:4-amino-2-methyl-5-phosphomethylpyrimidine phosphotransferase | ADP + 4-Amino-2-methyl-5-diphosphomethylpyrimidine => ATP + 4-Amino-5-phosphomethyl-2-methylpyrimidine | EC 2.7.4.7; KEGG R04509; MetaCyc PYRIMSYN3-RXN; BiGG PMPK, THI20_2; Rhea 19893, 19894, 19895, 19896; also called ATP:(4-amino-2-methylpyrimidin-5-yl)methyl-phosphate phosphotransferase; Hydroxymethylpyrimidine phosphokinase; hydroxymethylpyrimidine phosphokinase; phosphomethylpyrimidine kinase
rxn28109 | Hydroxymethylpyrimidine phosphokinase | ADP + 4-Amino-2-methyl-5-diphosphomethylpyrimidine => ATP + 4-Amino-5-phosphomethyl-2-methylpyrimidine | EC 2.7.4.7; KEGG R04509; MetaCyc PYRIMSYN3-RXN; BiGG PMPK, THI20_2; Rhea 19893, 19894, 19895, 19896; also called ATP:(4-amino-2-methylpyrimidin-5-yl)methyl-phosphate phosphotransferase; ATP:4-amino-2-methyl-5-phosphomethylpyrimidine phosphotransferase; phosphomethylpyrimidine kinase; phosphomethylpyrimidinekinase; obsolete duplicate of rxn03108
rxn32320 | Phosphomethylpyrimidine kinase | ATP + hydroxymethylpyrimidine phosphate <=> ADP + 4-amino-5-hydroxymethyl-2-methylpyrimidine-pyrophosphate | EC 2.7.4.7; not balanced as written (CPDFORMERROR)
rxn00239 | ATP:GMP phosphotransferase | ATP + GMP <=> ADP + GDP | EC 2.7.4.8; dG'0 -0.6 +/- 0.7 kcal/mol (openTECR); KEGG R00332; MetaCyc GUANYL-KIN-RXN; BiGG GK1, GUK1_1; Rhea 20780, 20781, 20782, 20783; also called 5'-GMP kinase; ATP:(d)GMP phosphotransferase; Deoxyguanylate kinase; GMP kinase
rxn27924 | Deoxyguanylate kinase | ATP + GMP <=> ADP + GDP | EC 2.7.4.8; dG'0 -0.6 +/- 0.7 kcal/mol (openTECR); KEGG R00332; MetaCyc GUANYL-KIN-RXN; BiGG GK1, GUK1_1; Rhea 20780, 20781, 20782, 20783; also called 5'-GMP kinase; ATP:(d)GMP phosphotransferase; ATP:GMP phosphotransferase; GMP kinase; obsolete duplicate of rxn00239, rxn32165, rxn32168, rxn32175, rxn32176
rxn32165 | Guanylate kinase | ATP + GMP <=> ADP + GDP | EC 2.7.4.8; dG'0 -0.6 +/- 0.7 kcal/mol (openTECR); KEGG R00332; MetaCyc GUANYL-KIN-RXN; BiGG GK1, GUK1_1; Rhea 20780, 20781, 20782, 20783; also called 5'-GMP kinase; ATP:(d)GMP phosphotransferase; ATP:GMP phosphotransferase; Deoxyguanylate kinase; obsolete duplicate of rxn00239, rxn27924, rxn32168, rxn32175, rxn32176
rxn32168 | Guanylate kinase | ATP + GMP <=> ADP + GDP | EC 2.7.4.8; dG'0 -0.6 +/- 0.7 kcal/mol (openTECR); KEGG R00332; MetaCyc GUANYL-KIN-RXN; BiGG GK1, GUK1_1; Rhea 20780, 20781, 20782, 20783; also called 5'-GMP kinase; ATP:(d)GMP phosphotransferase; ATP:GMP phosphotransferase; Deoxyguanylate kinase; obsolete duplicate of rxn00239, rxn27924, rxn32165, rxn32175, rxn32176
rxn32175 | Guanylate kinase | ATP + GMP <=> ADP + GDP | EC 2.7.4.8; dG'0 -0.6 +/- 0.7 kcal/mol (openTECR); KEGG R00332; MetaCyc GUANYL-KIN-RXN; BiGG GK1, GUK1_1; Rhea 20780, 20781, 20782, 20783; also called 5'-GMP kinase; ATP:(d)GMP phosphotransferase; ATP:GMP phosphotransferase; Deoxyguanylate kinase; obsolete duplicate of rxn00239, rxn27924, rxn32165, rxn32168, rxn32176
rxn32176 | Guanylate kinase | ATP + GMP <=> ADP + GDP | EC 2.7.4.8; dG'0 -0.6 +/- 0.7 kcal/mol (openTECR); KEGG R00332; MetaCyc GUANYL-KIN-RXN; BiGG GK1, GUK1_1; Rhea 20780, 20781, 20782, 20783; also called 5'-GMP kinase; ATP:(d)GMP phosphotransferase; ATP:GMP phosphotransferase; Deoxyguanylate kinase; obsolete duplicate of rxn00239, rxn27924, rxn32165, rxn32168, rxn32175
rxn34043 | dTMP Kinase | ATP + Deoxy-TMP <=> ADP + dTDP | EC 2.7.4.9; not balanced as written (CPDFORMERROR)
rxn00118 | Uridine triphosphate:AMP phosphotransferase | AMP + UTP <=> ADP + UDP | EC 2.7.4.10; dG'0 -0.1 +/- 1.5 kcal/mol (dGPredictor); KEGG R00157; also called UTP:AMP phosphotransferase
rxn00240 | nucleoside-triphosphate:AMP phosphotransferase | AMP + NTP <=> ADP + NDP | EC 2.7.4.10; KEGG R00333; Rhea 13749, 13750, 13751, 13752
rxn17701 | guanosine triphosphate-adenylate kinase | AMP + Nucleoside-Triphosphates <=> ADP + Nucleoside-Diphosphates | EC 2.7.4.10; MetaCyc 2.7.4.10-RXN; also called GTP:AMP phosphotransferase; isozyme 3 of adenylate kinase; nucleoside triphosphate-adenosine monophosphate transphosphorylase; nucleoside-triphosphate-adenylate kinase
rxn01127 | ATP:dAMP phosphotransferase | ATP + dAMP <=> ADP + dADP | EC 2.7.4.11, 2.7.4.3; dG'0 -0.4 +/- 1.5 kcal/mol (dGPredictor); KEGG R01547; MetaCyc DEOXYADENYLATE-KINASE-RXN; BiGG DADK, U19; Rhea 23100, 23101, 23102, 23103; also called (deoxy)adenylate kinase; ATP:(d)AMP phosphotransferase; deoxyadenylate kinase; deoxyadenylatekinase
rxn32470 | ATP:dAMP phosphotransferase | ATP + dAMP <=> ADP + dADP | EC 2.7.4.11, 2.7.4.3; dG'0 -0.4 +/- 1.5 kcal/mol (dGPredictor); KEGG R01547; MetaCyc DEOXYADENYLATE-KINASE-RXN; BiGG DADK, U19; Rhea 23100, 23101, 23102, 23103; also called (deoxy)adenylate kinase; ATP:(d)AMP phosphotransferase; deoxyadenylate kinase; deoxyadenylatekinase; obsolete duplicate of rxn01127, rxn32473
rxn32473 | ATP:dAMP phosphotransferase | ATP + dAMP <=> ADP + dADP | EC 2.7.4.11, 2.7.4.3; dG'0 -0.4 +/- 1.5 kcal/mol (dGPredictor); KEGG R01547; MetaCyc DEOXYADENYLATE-KINASE-RXN; BiGG DADK, U19; Rhea 23100, 23101, 23102, 23103; also called (deoxy)adenylate kinase; ATP:(d)AMP phosphotransferase; deoxyadenylate kinase; deoxyadenylatekinase; obsolete duplicate of rxn01127, rxn32470
rxn45160 | unnamed reaction | ADP => ATP + dAMP | EC 2.7.4.11; MetaCyc DEOXYADENYLATE-KINASE-RXN; not balanced as written (MI:C:-10/H:-12/N:-5/O:-9/P:-2|CI:3)
rxn00108 | ATP:5-hydroxymethyldeoxycytidylate phosphotransferase | ADP + 2'-Deoxy-5-hydroxymethylcytidine-5'-diphosphate <=> ATP + 5-Hydroxymethyldeoxycytidylate | EC 2.7.4.12; dG'0 0.5 +/- 1.5 kcal/mol (dGPredictor); KEGG R00140
rxn01509 | ATP:dGMP phosphotransferase | ATP + dGMP <=> ADP + dGDP | EC 2.7.4.12, 2.7.4.8; dG'0 0.8 +/- 0.0 kcal/mol (openTECR); KEGG R02090; MetaCyc GMKALT-RXN; BiGG DGK1, GUK1_2; Rhea 12697, 12698, 12699, 12700; also called ATP:(d)NMP phosphotransferase; T2-induced deoxynucleotide kinase; dGMP phosphotransferase; deoxyguanylate kinase (dGMP:ATP)
rxn01513 | ATP:dTMP phosphotransferase | ATP + dTMP <=> ADP + dTDP | EC 2.7.4.12, 2.7.4.13, 2.7.4.9; dG'0 -0.2 +/- 0.0 kcal/mol (openTECR); KEGG R02094; MetaCyc DTMPKI-RXN, RXN-7912; BiGG CDC8, DTMPK; Rhea 13517, 13518, 13519, 13520; also called TMPK; Thymidylate kinase; dTMP kinase; dTMPkinase
rxn27841 | DTMPKI-RXN.d | ATP + dTMP <=> ADP + dTDP | EC 2.7.4.12, 2.7.4.13, 2.7.4.9; dG'0 -0.2 +/- 0.0 kcal/mol (openTECR); KEGG R02094; MetaCyc DTMPKI-RXN, RXN-7912; BiGG CDC8, DTMPK; Rhea 13517, 13518, 13519, 13520; also called ATP:dTMP phosphotransferase; TMPK; Thymidylate kinase; dTMP kinase; obsolete duplicate of rxn01513, rxn33672
rxn27917 | T2-induced deoxynucleotide kinase | ATP + dGMP <=> ADP + dGDP | EC 2.7.4.12, 2.7.4.8; dG'0 0.8 +/- 0.0 kcal/mol (openTECR); KEGG R02090; MetaCyc GMKALT-RXN; BiGG DGK1, GUK1_2; Rhea 12697, 12698, 12699, 12700; also called ATP:(d)NMP phosphotransferase; ATP:dGMP phosphotransferase; dGMP phosphotransferase; deoxyguanylate kinase (dGMP:ATP); obsolete duplicate of rxn01509, rxn32936, rxn32939
rxn32936 | dGMP phosphotransferase | ATP + dGMP <=> ADP + dGDP | EC 2.7.4.12, 2.7.4.8; dG'0 0.8 +/- 0.0 kcal/mol (openTECR); KEGG R02090; MetaCyc GMKALT-RXN; BiGG DGK1, GUK1_2; Rhea 12697, 12698, 12699, 12700; also called ATP:(d)NMP phosphotransferase; ATP:dGMP phosphotransferase; T2-induced deoxynucleotide kinase; deoxyguanylate kinase (dGMP:ATP); obsolete duplicate of rxn01509, rxn27917, rxn32939
rxn32939 | dGMP phosphotransferase | ATP + dGMP <=> ADP + dGDP | EC 2.7.4.12, 2.7.4.8; dG'0 0.8 +/- 0.0 kcal/mol (openTECR); KEGG R02090; MetaCyc GMKALT-RXN; BiGG DGK1, GUK1_2; Rhea 12697, 12698, 12699, 12700; also called ATP:(d)NMP phosphotransferase; ATP:dGMP phosphotransferase; T2-induced deoxynucleotide kinase; deoxyguanylate kinase (dGMP:ATP); obsolete duplicate of rxn01509, rxn27917, rxn32936
rxn33672 | Thymidylate kinase | ATP + dTMP <=> ADP + dTDP | EC 2.7.4.12, 2.7.4.13, 2.7.4.9; dG'0 -0.2 +/- 0.0 kcal/mol (openTECR); KEGG R02094; MetaCyc DTMPKI-RXN, RXN-7912; BiGG CDC8, DTMPK; Rhea 13517, 13518, 13519, 13520; also called ATP:dTMP phosphotransferase; TMPK; dTMP kinase; dTMPkinase; obsolete duplicate of rxn01513, rxn27841
rxn06630 | ATP:deoxynucleoside-phosphate phosphotransferase | ATP + H+ + Deoxynucleoside phosphate <=> ADP + Deoxynucleoside diphosphate | EC 2.7.4.13; KEGG R04267
rxn19458 | deoxyribonucleoside monophosphokinase | ATP + H+ + Deoxy-Ribonucleoside-Monophosphates <=> ADP + Deoxy-Ribonucleoside-Diphosphates | EC 2.7.4.13; MetaCyc DEOXYNUCLEOSIDE-PHOSPHATE-KINASE-RXN; also called (deoxy)nucleoside-phosphate kinase; ATP:deoxynucleoside-phosphate phosphotransferase; deoxynucleoside monophosphate kinase; deoxynucleoside-5'-monophosphate kinase
rxn00119 | ATP:UMP phosphotransferase | ATP + UMP <=> ADP + UDP | EC 2.7.4.14, 2.7.4.22, 2.7.4.4; dG'0 -0.5 +/- 1.5 kcal/mol (dGPredictor); KEGG R00158; MetaCyc 2.7.4.22-RXN, RXN-12002; BiGG UMPK, UMPKURIDK1, UMPKn, URA6_1, URA6_2, URIDK1; Rhea 24400, 24401, 24402, 24403; also called ATP:CMP(UMP) phosphotransferase; ATP:UMP-CMP phosphotransferase; CTP:CMP phosphotransferase; UMP kinase
rxn00364 | ATP:CMP phosphotransferase | ATP + CMP <=> ADP + CDP | EC 2.7.4.14, 2.7.4.25; dG'0 -0.0 +/- 0.0 kcal/mol (openTECR); KEGG R00512; MetaCyc CMPKI-RXN, RXN-11832; BiGG CYTK1, U18; Rhea 11600, 11601, 11602, 11603; also called (d)CMP kinase; ATP:(d)CMP phosphotransferase; Cytidylate kinase; Deoxycytidylate kinase
rxn01219 | ATP:dCMP phosphotransferase | ATP + dCMP <=> ADP + dCDP | EC 2.7.4.14, 2.7.4.25; dG'0 -0.2 +/- 0.0 kcal/mol (openTECR); KEGG R01665; MetaCyc RXN-11831, RXN-7913; BiGG CYTK2, U17; Rhea 25094, 25095, 25096, 25097; also called (d)CMP kinase; ATP:(d)CMP phosphotransferase; Cytidylate kinase; Deoxycytidylate kinase
rxn27766 | Cytidylate kinase | ATP + CMP <=> ADP + CDP | EC 2.7.4.14, 2.7.4.25; dG'0 -0.0 +/- 0.0 kcal/mol (openTECR); KEGG R00512; MetaCyc CMPKI-RXN, RXN-11832; BiGG CYTK1, U18; Rhea 11600, 11601, 11602, 11603; also called (d)CMP kinase; ATP:(d)CMP phosphotransferase; ATP:CMP phosphotransferase; Deoxycytidylate kinase; obsolete duplicate of rxn00364
rxn28376 | Cytidylate kinase | ATP + dCMP <=> ADP + dCDP | EC 2.7.4.14, 2.7.4.25; dG'0 -0.2 +/- 0.0 kcal/mol (openTECR); KEGG R01665; MetaCyc RXN-11831, RXN-7913; BiGG CYTK2, U17; Rhea 25094, 25095, 25096, 25097; also called (d)CMP kinase; ATP:(d)CMP phosphotransferase; ATP:dCMP phosphotransferase; Deoxycytidylate kinase; obsolete duplicate of rxn01219
rxn30446 | UMP kinase, nuclear | ATP + UMP <=> ADP + UDP | EC 2.7.4.14, 2.7.4.22, 2.7.4.4; dG'0 -0.5 +/- 1.5 kcal/mol (dGPredictor); KEGG R00158; MetaCyc 2.7.4.22-RXN, RXN-12002; BiGG UMPK, UMPKURIDK1, UMPKn, URA6_1, URA6_2, URIDK1; Rhea 24400, 24401, 24402, 24403; also called ATP:CMP(UMP) phosphotransferase; ATP:UMP phosphotransferase; ATP:UMP-CMP phosphotransferase; CTP:CMP phosphotransferase; obsolete duplicate of rxn00119, rxn32095
rxn32095 | UMP kinase | ATP + UMP <=> ADP + UDP | EC 2.7.4.14, 2.7.4.22, 2.7.4.4; dG'0 -0.5 +/- 1.5 kcal/mol (dGPredictor); KEGG R00158; MetaCyc 2.7.4.22-RXN, RXN-12002; BiGG UMPK, UMPKURIDK1, UMPKn, URA6_1, URA6_2, URIDK1; Rhea 24400, 24401, 24402, 24403; also called ATP:CMP(UMP) phosphotransferase; ATP:UMP phosphotransferase; ATP:UMP-CMP phosphotransferase; CTP:CMP phosphotransferase; obsolete duplicate of rxn00119, rxn30446
rxn00437 | ATP:thiamine-diphosphate phosphotransferase | ATP + TPP <=> ADP + Thiamin triphosphate | EC 2.7.4.15, 2.7.6.2; dG'0 2.4 +/- 0.4 kcal/mol (eQuilibrator); KEGG R00616; MetaCyc THIAMIN-DIPHOSPHATE-KINASE-RXN; BiGG THI80_2, TMDPPK; Rhea 11240, 11241, 11242, 11243; also called ATP:thiamin-diphosphate phosphotransferase; TDP kinase; Thiamine pyrophosphokinase; protein bound thiamin diphosphate:ATP phosphoryltransferase
rxn00438 | ATP:thiamin-phosphate phosphotransferase | ATP + H+ + Thiamine phosphate => ADP + TPP | EC 2.7.4.16; dG'0 -2.1 +/- 1.8 kcal/mol (dGPredictor); KEGG R00617; MetaCyc THI-P-KIN-RXN; BiGG TMPK, TMPKr, U76; Rhea 15913, 15914, 15915, 15916; also called ATP:thiamine-phosphate phosphotransferase; thiamin monophosphatase; thiamin monophosphokinase; thiamin-monophosphate kinase
rxn38718 | THI-P-KIN-RXN.d | ATP + H+ + Thiamine phosphate => ADP + TPP | EC 2.7.4.16; dG'0 -2.1 +/- 1.8 kcal/mol (dGPredictor); KEGG R00617; MetaCyc THI-P-KIN-RXN; BiGG TMPK, TMPKr, U76; Rhea 15913, 15914, 15915, 15916; also called ATP:thiamin-phosphate phosphotransferase; ATP:thiamine-phosphate phosphotransferase; thiamin monophosphatase; thiamin monophosphokinase; obsolete duplicate of rxn00438
rxn06121 | 3-Phospho-D-glyceroyl-phosphate:polyphosphate phosphotransferase | 3-Phosphoglycerate => 1,3-Bisphospho-D-glycerate | EC 2.7.4.17; dG'0 -214.9 +/- 0.9 kcal/mol (Group contribution); KEGG R02188; MetaCyc 2.7.4.17-RXN; Rhea 18665, 18666, 18667, 18668; also called 1,3-diphosphoglycerate-polyphosphate phosphotransferase; 3-phosphoglyceroyl-phosphate-polyphosphate phosphotransferase; diphosphoglycerate-polyphosphate phosphotransferase; not balanced as written (MI:O:-3/P:-1|CI:1)
rxn01655 | ATP:farnesyl-diphosphate phosphotransferase | ATP + Farnesyldiphosphate <=> ADP + Farnesyl triphosphate | EC 2.7.4.18; dG'0 1.6 +/- 0.4 kcal/mol (eQuilibrator); KEGG R02303; MetaCyc FARNESYL-DIPHOSPHATE-KINASE-RXN; Rhea 21544, 21545, 21546, 21547; also called farnesyl pyrophosphate kinase; farnesyl-diphosphate kinase
rxn02957 | ATP:5-methyldeoxycytidine-5'-phosphate phosphotransferase | ATP + Deoxy-5-methylcytidylate <=> ADP + 5-Methyldeoxycytidine diphosphate | EC 2.7.4.19; dG'0 -0.5 +/- 1.5 kcal/mol (dGPredictor); KEGG R04235; MetaCyc 2.7.4.19-RXN; Rhea 11396, 11397, 11398, 11399; also called 5-methyldeoxycytidine-5'-phosphate kinase
rxn06119 | Dolichyl-diphosphate:polyphosphate phosphotransferase | Dolichyl diphosphate <=> Dolichyl phosphate | EC 2.7.4.20; KEGG R02186; Rhea 19417, 19418, 19419, 19420; not balanced as written (MI:C:-55/H:-88/O:-3/P:-1|CI:1)
rxn17702 | dolichylpyrophosphate:polyphosphate phosphotransferase | DOLICHOLP => Dolichyl diphosphate | EC 2.7.4.20; dG'0 -209.5 +/- 1.5 kcal/mol (dGPredictor); MetaCyc 2.7.4.20-RXN; also called dolichyl-diphosphate-polyphosphate phosphotransferase; dolichyl-diphosphate:polyphosphate phosphotransferase; not balanced as written (MI:O:-3/P:-1|CI:1)
rxn04039 | ATP:1D-myo-inositol-hexakisphosphate phosphotransferase | ATP + Phytate <=> ADP + 1-Diphosinositol pentakisphosphate | EC 2.7.4.21; KEGG R05799; MetaCyc RXN-10972; Rhea 37459, 37460, 37461, 37462
rxn13385 | ATP:1D-myo-inositol-hexakisphosphate 5-phosphotransferase | ATP + Phytate <=> ADP + 5-PP-InsP5 | EC 2.7.4.21; KEGG R09087; MetaCyc 2.7.1.152-RXN; BiGG PMI12346PS; Rhea 12793, 12794, 12795, 12796; also called 5-diphosphoinositol-1,2,3,4,6-pentakisphosphate synthase; ATP:1D-myo-inositol-hexakisphosphate phosphotransferase; inositol-hexakisphosphate kinase
rxn17669 | ATP:1D-myo-inositol-hexakisphosphate 5-phosphotransferase | ATP + Phytate <=> ADP + 5-PP-InsP5 | EC 2.7.4.21; KEGG R09087; MetaCyc 2.7.1.152-RXN; BiGG PMI12346PS; Rhea 12793, 12794, 12795, 12796; also called 5-diphosphoinositol-1,2,3,4,6-pentakisphosphate synthase; ATP:1D-myo-inositol-hexakisphosphate phosphotransferase; inositol-hexakisphosphate kinase; obsolete duplicate of rxn13385
rxn21270 | RXN-10971.c | ATP + Phytate <=> ADP + 3-PP-InsP5 | EC 2.7.4.21; MetaCyc RXN-10971
rxn24025 | ATP:1D-myo-inositol-hexakisphosphate 5-phosphotransferase | ATP + H+ + Inositol 1,3,4,5,6-pentakisphosphate <=> ADP + DIPHOSPHO-1D-MYO-INOSITOL-TETRAKISPHOSPH | EC 2.7.4.21; dG'0 3.0 +/- 0.7 kcal/mol (eQuilibrator); MetaCyc RXN-4941; also called ATP:1D-myo-inositol-hexakisphosphate phosphotransferase; inositol-hexakisphosphate kinase
rxn24027 | ATP:1D-myo-inositol-hexakisphosphate 5-phosphotransferase | ATP + H+ + Inositol 1,3,4,5,6-pentakisphosphate <=> ADP + DIPHOSPHO-1D-MYO-INOSITOL-TETRAKISPHOSPH | EC 2.7.4.21; dG'0 3.0 +/- 0.7 kcal/mol (eQuilibrator); MetaCyc RXN-4941; also called ATP:1D-myo-inositol-hexakisphosphate phosphotransferase; inositol-hexakisphosphate kinase; obsolete duplicate of rxn24025
rxn04651 | ATP:ribose-1,5-bisphosphate phosphotransferase | ATP + Ribose 1,5-bisphosphate <=> ADP + PRPP | EC 2.7.4.23; dG'0 3.7 +/- 0.7 kcal/mol (eQuilibrator); KEGG R06836; MetaCyc RXN0-1401; BiGG R15BPK; Rhea 20109, 20110, 20111, 20112; also called PhnN; ribose 1,5-bisphosphate phosphokinase; ribose 1,5-bisphosphokinase; ribose-1,5-bisphosphokinase
rxn14185 | ATP:1D-myo-inositol-5-diphosphate-pentakisphosphate phosphotransferase | ATP + 1D-myo-Inositol 5-diphosphate pentakisphosphate <=> ADP + 1D-myo-Inositol bisdiphosphate tetrakisphosphate | EC 2.7.4.24; KEGG R08964; also called ATP:1D-myo-inositol-5-diphosphate-pentakisphosphatephosphotransferase; not balanced as written (CPDFORMERROR)
rxn17703 | PP-IP5 kinase | ATP + H+ + 5-PP-InsP5 <=> ADP + 1,5-bisdiphosphoinositol-1D-myo-inositol (2,3,4,6)tetrakisphosphate | EC 2.7.4.24; dG'0 3.0 +/- 0.7 kcal/mol (eQuilibrator); KEGG R08964; MetaCyc 2.7.4.24-RXN; Rhea 10276, 10277, 10278, 10279; also called ATP:1D-myo-inositol-5-diphosphate-pentakisphosphate phosphotransferase; ATP:5-diphospho-1D-myo-inositol-pentakisphosphate phosphotransferase; PP-InsP5 kinase; PPIP5K
rxn21271 | RXN-10973.c | ATP + H+ + 3-PP-InsP5 <=> ADP + 3,5-bisdiphosphoinositol-1D-myo-inositol (2,3,4,6)tetrakisphosphate | EC 2.7.4.24; dG'0 3.0 +/- 0.7 kcal/mol (eQuilibrator); MetaCyc RXN-10973
rxn21272 | RXN-10973.n | ATP + H+ + 3-PP-InsP5 <=> ADP + 3,5-bisdiphosphoinositol-1D-myo-inositol (2,3,4,6)tetrakisphosphate | EC 2.7.4.24; dG'0 3.0 +/- 0.7 kcal/mol (eQuilibrator); MetaCyc RXN-10973; obsolete duplicate of rxn21271
rxn21273 | RXN-10974.c | ATP + H+ + 1-Diphosinositol pentakisphosphate <=> ADP + 1,5-bisdiphosphoinositol-1D-myo-inositol (2,3,4,6)tetrakisphosphate | EC 2.7.4.24; dG'0 3.0 +/- 0.7 kcal/mol (eQuilibrator); KEGG R10548; MetaCyc RXN-10974; Rhea 37467, 37468, 37469, 37470; also called ATP:1D-myo-inositol 1-diphosphate 2,3,4,5,6-pentakisphosphate 5-phosphotransferase
rxn21274 | RXN-10974.n | ATP + H+ + 1-Diphosinositol pentakisphosphate <=> ADP + 1,5-bisdiphosphoinositol-1D-myo-inositol (2,3,4,6)tetrakisphosphate | EC 2.7.4.24; dG'0 3.0 +/- 0.7 kcal/mol (eQuilibrator); KEGG R10548; MetaCyc RXN-10974; Rhea 37467, 37468, 37469, 37470; also called ATP:1D-myo-inositol 1-diphosphate 2,3,4,5,6-pentakisphosphate 5-phosphotransferase; obsolete duplicate of rxn21273
rxn21279 | RXN-10979.c | ATP + H+ + 5-PP-InsP5 <=> ADP + 3,5-bisdiphosphoinositol-1D-myo-inositol (2,3,4,6)tetrakisphosphate | EC 2.7.4.24; dG'0 3.0 +/- 0.7 kcal/mol (eQuilibrator); MetaCyc RXN-10979
rxn38852 | Diphosphoinositol-pentakisphosphate kinase | ATP + 2 H+ + 5-PP-InsP5 <=> ADP + Bisdiphospho-myo-inositol-polyphosphates | EC 2.7.4.24
rxn43601 | unnamed reaction | Phosphate + H+ + Protein-Phosphothreonines <=> PPi + Proteins-L-Threonines | EC 2.7.4.27; MetaCyc RXN-13756
rxn45850 | unnamed reaction | Phosphate + Phosphate monoester <=> PPi + Alcohol | EC 2.7.4.28; MetaCyc RXN-13759
rxn40964 | unnamed reaction | Bactoprenyl diphosphate + kdo2-lipid a <=> di-trans,poly-cis-Undecaprenyl phosphate + alpha-D-Kdo-(2->4)-alpha-D-Kdo-(2->6)-lipid A 1-diphosphate | EC 2.7.4.29; dG'0 -3.1 +/- 0.0 kcal/mol (eQuilibrator); MetaCyc RXN-16281; Rhea 45468, 45469, 45470, 45471
rxn48557 | unnamed reaction | ATP + 2-methylamine-furan phosphate <=> ADP + 5-(aminomethyl)-3-furanmethanol diphosphate | EC 2.7.4.31; MetaCyc RXN-15944; Rhea 47836, 47837, 47838, 47839